Glutamate signalling (part 1 of 2)
Organism: Mus musculus
Source: CellChatDB v2

Ligand -> receptor pairs (+ joins subunits):
Slc17a6+Gls -> Gria1 (non-protein signaling; PMID 24155668, 14612154)
Slc17a7+Gls -> Gria1 (non-protein signaling; PMID 24155668, 14612154)
Slc17a8+Gls -> Gria1 (non-protein signaling; PMID 24155668, 14612154)
Slc1a1+Gls -> Gria1 (non-protein signaling; PMID 24155668, 14612154)
Slc1a2+Gls -> Gria1 (non-protein signaling; PMID 24155668, 14612154)
Slc1a3+Gls -> Gria1 (non-protein signaling; PMID 24155668, 14612154)
Slc1a6+Gls -> Gria1 (non-protein signaling; PMID 24155668, 14612154)
Slc1a7+Gls -> Gria1 (non-protein signaling; PMID 24155668, 14612154)
Slc17a6+Gls2 -> Gria1 (non-protein signaling; PMID 24155668, 14612154)
Slc17a7+Gls2 -> Gria1 (non-protein signaling; PMID 24155668, 14612154)
Slc17a8+Gls2 -> Gria1 (non-protein signaling; PMID 24155668, 14612154)
Slc1a1+Gls2 -> Gria1 (non-protein signaling; PMID 24155668, 14612154)
Slc1a2+Gls2 -> Gria1 (non-protein signaling; PMID 24155668, 14612154)
Slc1a3+Gls2 -> Gria1 (non-protein signaling; PMID 24155668, 14612154)
Slc1a6+Gls2 -> Gria1 (non-protein signaling; PMID 24155668, 14612154)
Slc1a7+Gls2 -> Gria1 (non-protein signaling; PMID 24155668, 14612154)
Slc17a6+Gls -> Gria2 (non-protein signaling; PMID 24155668, 14612154)
Slc17a7+Gls -> Gria2 (non-protein signaling; PMID 24155668, 14612154)
Slc17a8+Gls -> Gria2 (non-protein signaling; PMID 24155668, 14612154)
Slc1a1+Gls -> Gria2 (non-protein signaling; PMID 24155668, 14612154)
Slc1a2+Gls -> Gria2 (non-protein signaling; PMID 24155668, 14612154)
Slc1a3+Gls -> Gria2 (non-protein signaling; PMID 24155668, 14612154)
Slc1a6+Gls -> Gria2 (non-protein signaling; PMID 24155668, 14612154)
Slc1a7+Gls -> Gria2 (non-protein signaling; PMID 24155668, 14612154)
Slc17a6+Gls2 -> Gria2 (non-protein signaling; PMID 24155668, 14612154)
Slc17a7+Gls2 -> Gria2 (non-protein signaling; PMID 24155668, 14612154)
Slc17a8+Gls2 -> Gria2 (non-protein signaling; PMID 24155668, 14612154)
Slc1a1+Gls2 -> Gria2 (non-protein signaling; PMID 24155668, 14612154)
Slc1a2+Gls2 -> Gria2 (non-protein signaling; PMID 24155668, 14612154)
Slc1a3+Gls2 -> Gria2 (non-protein signaling; PMID 24155668, 14612154)
Slc1a6+Gls2 -> Gria2 (non-protein signaling; PMID 24155668, 14612154)
Slc1a7+Gls2 -> Gria2 (non-protein signaling; PMID 24155668, 14612154)
Slc17a6+Gls -> Gria3 (non-protein signaling; PMID 24155668, 14612154)
Slc17a7+Gls -> Gria3 (non-protein signaling; PMID 24155668, 14612154)
Slc17a8+Gls -> Gria3 (non-protein signaling; PMID 24155668, 14612154)
Slc1a1+Gls -> Gria3 (non-protein signaling; PMID 24155668, 14612154)
Slc1a2+Gls -> Gria3 (non-protein signaling; PMID 24155668, 14612154)
Slc1a3+Gls -> Gria3 (non-protein signaling; PMID 24155668, 14612154)
Slc1a6+Gls -> Gria3 (non-protein signaling; PMID 24155668, 14612154)
Slc1a7+Gls -> Gria3 (non-protein signaling; PMID 24155668, 14612154)
Slc17a6+Gls2 -> Gria3 (non-protein signaling; PMID 24155668, 14612154)
Slc17a7+Gls2 -> Gria3 (non-protein signaling; PMID 24155668, 14612154)
Slc17a8+Gls2 -> Gria3 (non-protein signaling; PMID 24155668, 14612154)
Slc1a1+Gls2 -> Gria3 (non-protein signaling; PMID 24155668, 14612154)
Slc1a2+Gls2 -> Gria3 (non-protein signaling; PMID 24155668, 14612154)
Slc1a3+Gls2 -> Gria3 (non-protein signaling; PMID 24155668, 14612154)
Slc1a6+Gls2 -> Gria3 (non-protein signaling; PMID 24155668, 14612154)
Slc1a7+Gls2 -> Gria3 (non-protein signaling; PMID 24155668, 14612154)
Slc17a6+Gls -> Gria4 (non-protein signaling; PMID 24155668, 14612154)
Slc17a7+Gls -> Gria4 (non-protein signaling; PMID 24155668, 14612154)
Slc17a8+Gls -> Gria4 (non-protein signaling; PMID 24155668, 14612154)
Slc1a1+Gls -> Gria4 (non-protein signaling; PMID 24155668, 14612154)
Slc1a2+Gls -> Gria4 (non-protein signaling; PMID 24155668, 14612154)
Slc1a3+Gls -> Gria4 (non-protein signaling; PMID 24155668, 14612154)
Slc1a6+Gls -> Gria4 (non-protein signaling; PMID 24155668, 14612154)
Slc1a7+Gls -> Gria4 (non-protein signaling; PMID 24155668, 14612154)
Slc17a6+Gls2 -> Gria4 (non-protein signaling; PMID 24155668, 14612154)
Slc17a7+Gls2 -> Gria4 (non-protein signaling; PMID 24155668, 14612154)
Slc17a8+Gls2 -> Gria4 (non-protein signaling; PMID 24155668, 14612154)
Slc1a1+Gls2 -> Gria4 (non-protein signaling; PMID 24155668, 14612154)
Slc1a2+Gls2 -> Gria4 (non-protein signaling; PMID 24155668, 14612154)
Slc1a3+Gls2 -> Gria4 (non-protein signaling; PMID 24155668, 14612154)
Slc1a6+Gls2 -> Gria4 (non-protein signaling; PMID 24155668, 14612154)
Slc1a7+Gls2 -> Gria4 (non-protein signaling; PMID 24155668, 14612154)
Nrxn1+Cbln1 -> Grid2 (non-protein signaling; PMID 24155668, 14612154)
Slc17a6+Gls -> Grik1 (non-protein signaling; PMID 24155668, 14612154)
Slc17a7+Gls -> Grik1 (non-protein signaling; PMID 24155668, 14612154)
Slc17a8+Gls -> Grik1 (non-protein signaling; PMID 24155668, 14612154)
Slc1a1+Gls -> Grik1 (non-protein signaling; PMID 24155668, 14612154)
Slc1a2+Gls -> Grik1 (non-protein signaling; PMID 24155668, 14612154)
Slc1a3+Gls -> Grik1 (non-protein signaling; PMID 24155668, 14612154)
Slc1a6+Gls -> Grik1 (non-protein signaling; PMID 24155668, 14612154)
Slc1a7+Gls -> Grik1 (non-protein signaling; PMID 24155668, 14612154)
Slc17a6+Gls2 -> Grik1 (non-protein signaling; PMID 24155668, 14612154)
Slc17a7+Gls2 -> Grik1 (non-protein signaling; PMID 24155668, 14612154)
Slc17a8+Gls2 -> Grik1 (non-protein signaling; PMID 24155668, 14612154)
Slc1a1+Gls2 -> Grik1 (non-protein signaling; PMID 24155668, 14612154)
Slc1a2+Gls2 -> Grik1 (non-protein signaling; PMID 24155668, 14612154)
Slc1a3+Gls2 -> Grik1 (non-protein signaling; PMID 24155668, 14612154)
Slc1a6+Gls2 -> Grik1 (non-protein signaling; PMID 24155668, 14612154)
Slc1a7+Gls2 -> Grik1 (non-protein signaling; PMID 24155668, 14612154)
Slc17a6+Gls -> Grik2 (non-protein signaling; PMID 24155668, 14612154)
Slc17a7+Gls -> Grik2 (non-protein signaling; PMID 24155668, 14612154)
Slc17a8+Gls -> Grik2 (non-protein signaling; PMID 24155668, 14612154)
Slc1a1+Gls -> Grik2 (non-protein signaling; PMID 24155668, 14612154)
Slc1a2+Gls -> Grik2 (non-protein signaling; PMID 24155668, 14612154)
Slc1a3+Gls -> Grik2 (non-protein signaling; PMID 24155668, 14612154)
Slc1a6+Gls -> Grik2 (non-protein signaling; PMID 24155668, 14612154)
Slc1a7+Gls -> Grik2 (non-protein signaling; PMID 24155668, 14612154)
Slc17a6+Gls2 -> Grik2 (non-protein signaling; PMID 24155668, 14612154)
Slc17a7+Gls2 -> Grik2 (non-protein signaling; PMID 24155668, 14612154)
Slc17a8+Gls2 -> Grik2 (non-protein signaling; PMID 24155668, 14612154)
Slc1a1+Gls2 -> Grik2 (non-protein signaling; PMID 24155668, 14612154)
Slc1a2+Gls2 -> Grik2 (non-protein signaling; PMID 24155668, 14612154)
Slc1a3+Gls2 -> Grik2 (non-protein signaling; PMID 24155668, 14612154)
Slc1a6+Gls2 -> Grik2 (non-protein signaling; PMID 24155668, 14612154)
Slc1a7+Gls2 -> Grik2 (non-protein signaling; PMID 24155668, 14612154)
Slc17a6+Gls -> Grik3 (non-protein signaling; PMID 24155668, 14612154)
Slc17a7+Gls -> Grik3 (non-protein signaling; PMID 24155668, 14612154)
Slc17a8+Gls -> Grik3 (non-protein signaling; PMID 24155668, 14612154)
Slc1a1+Gls -> Grik3 (non-protein signaling; PMID 24155668, 14612154)
Slc1a2+Gls -> Grik3 (non-protein signaling; PMID 24155668, 14612154)
Slc1a3+Gls -> Grik3 (non-protein signaling; PMID 24155668, 14612154)
Slc1a6+Gls -> Grik3 (non-protein signaling; PMID 24155668, 14612154)
Slc1a7+Gls -> Grik3 (non-protein signaling; PMID 24155668, 14612154)
Slc17a6+Gls2 -> Grik3 (non-protein signaling; PMID 24155668, 14612154)
Slc17a7+Gls2 -> Grik3 (non-protein signaling; PMID 24155668, 14612154)
Slc17a8+Gls2 -> Grik3 (non-protein signaling; PMID 24155668, 14612154)
Slc1a1+Gls2 -> Grik3 (non-protein signaling; PMID 24155668, 14612154)
Slc1a2+Gls2 -> Grik3 (non-protein signaling; PMID 24155668, 14612154)
Slc1a3+Gls2 -> Grik3 (non-protein signaling; PMID 24155668, 14612154)
Slc1a6+Gls2 -> Grik3 (non-protein signaling; PMID 24155668, 14612154)
Slc1a7+Gls2 -> Grik3 (non-protein signaling; PMID 24155668, 14612154)
Slc17a6+Gls -> Grm1 (non-protein signaling; PMID 24155668, 14612154)
Slc17a7+Gls -> Grm1 (non-protein signaling; PMID 24155668, 14612154)
Slc17a8+Gls -> Grm1 (non-protein signaling; PMID 24155668, 14612154)
Slc1a1+Gls -> Grm1 (non-protein signaling; PMID 24155668, 14612154)
Slc1a2+Gls -> Grm1 (non-protein signaling; PMID 24155668, 14612154)
Slc1a3+Gls -> Grm1 (non-protein signaling; PMID 24155668, 14612154)
Slc1a6+Gls -> Grm1 (non-protein signaling; PMID 24155668, 14612154)
Slc1a7+Gls -> Grm1 (non-protein signaling; PMID 24155668, 14612154)
Slc17a6+Gls2 -> Grm1 (non-protein signaling; PMID 24155668, 14612154)
Slc17a7+Gls2 -> Grm1 (non-protein signaling; PMID 24155668, 14612154)
Slc17a8+Gls2 -> Grm1 (non-protein signaling; PMID 24155668, 14612154)
Slc1a1+Gls2 -> Grm1 (non-protein signaling; PMID 24155668, 14612154)
Slc1a2+Gls2 -> Grm1 (non-protein signaling; PMID 24155668, 14612154)
Slc1a3+Gls2 -> Grm1 (non-protein signaling; PMID 24155668, 14612154)
Slc1a6+Gls2 -> Grm1 (non-protein signaling; PMID 24155668, 14612154)
Slc1a7+Gls2 -> Grm1 (non-protein signaling; PMID 24155668, 14612154)
Slc17a6+Gls -> Grm2 (non-protein signaling; PMID 24155668, 14612154)
Slc17a7+Gls -> Grm2 (non-protein signaling; PMID 24155668, 14612154)
Slc17a8+Gls -> Grm2 (non-protein signaling; PMID 24155668, 14612154)
Slc1a1+Gls -> Grm2 (non-protein signaling; PMID 24155668, 14612154)
Slc1a2+Gls -> Grm2 (non-protein signaling; PMID 24155668, 14612154)
Slc1a3+Gls -> Grm2 (non-protein signaling; PMID 24155668, 14612154)
Slc1a6+Gls -> Grm2 (non-protein signaling; PMID 24155668, 14612154)
Slc1a7+Gls -> Grm2 (non-protein signaling; PMID 24155668, 14612154)
Slc17a6+Gls2 -> Grm2 (non-protein signaling; PMID 24155668, 14612154)
Slc17a7+Gls2 -> Grm2 (non-protein signaling; PMID 24155668, 14612154)
Slc17a8+Gls2 -> Grm2 (non-protein signaling; PMID 24155668, 14612154)
Slc1a1+Gls2 -> Grm2 (non-protein signaling; PMID 24155668, 14612154)
Slc1a2+Gls2 -> Grm2 (non-protein signaling; PMID 24155668, 14612154)
Slc1a3+Gls2 -> Grm2 (non-protein signaling; PMID 24155668, 14612154)
Slc1a6+Gls2 -> Grm2 (non-protein signaling; PMID 24155668, 14612154)
Slc1a7+Gls2 -> Grm2 (non-protein signaling; PMID 24155668, 14612154)
Slc17a6+Gls -> Grm3 (non-protein signaling; PMID 24155668, 14612154)
Slc17a7+Gls -> Grm3 (non-protein signaling; PMID 24155668, 14612154)
Slc17a8+Gls -> Grm3 (non-protein signaling; PMID 24155668, 14612154)
Slc1a1+Gls -> Grm3 (non-protein signaling; PMID 24155668, 14612154)
Slc1a2+Gls -> Grm3 (non-protein signaling; PMID 24155668, 14612154)
Slc1a3+Gls -> Grm3 (non-protein signaling; PMID 24155668, 14612154)
Slc1a6+Gls -> Grm3 (non-protein signaling; PMID 24155668, 14612154)
Slc1a7+Gls -> Grm3 (non-protein signaling; PMID 24155668, 14612154)
Slc17a6+Gls2 -> Grm3 (non-protein signaling; PMID 24155668, 14612154)
Slc17a7+Gls2 -> Grm3 (non-protein signaling; PMID 24155668, 14612154)
Slc17a8+Gls2 -> Grm3 (non-protein signaling; PMID 24155668, 14612154)
Slc1a1+Gls2 -> Grm3 (non-protein signaling; PMID 24155668, 14612154)
Slc1a2+Gls2 -> Grm3 (non-protein signaling; PMID 24155668, 14612154)
Slc1a3+Gls2 -> Grm3 (non-protein signaling; PMID 24155668, 14612154)
Slc1a6+Gls2 -> Grm3 (non-protein signaling; PMID 24155668, 14612154)
Slc1a7+Gls2 -> Grm3 (non-protein signaling; PMID 24155668, 14612154)
Slc17a6+Gls -> Grm4 (non-protein signaling; PMID 24155668, 14612154)
Slc17a7+Gls -> Grm4 (non-protein signaling; PMID 24155668, 14612154)
Slc17a8+Gls -> Grm4 (non-protein signaling; PMID 24155668, 14612154)
Slc1a1+Gls -> Grm4 (non-protein signaling; PMID 24155668, 14612154)
Slc1a2+Gls -> Grm4 (non-protein signaling; PMID 24155668, 14612154)
Slc1a3+Gls -> Grm4 (non-protein signaling; PMID 24155668, 14612154)
Slc1a6+Gls -> Grm4 (non-protein signaling; PMID 24155668, 14612154)
Slc1a7+Gls -> Grm4 (non-protein signaling; PMID 24155668, 14612154)
Slc17a6+Gls2 -> Grm4 (non-protein signaling; PMID 24155668, 14612154)
Slc17a7+Gls2 -> Grm4 (non-protein signaling; PMID 24155668, 14612154)
Slc17a8+Gls2 -> Grm4 (non-protein signaling; PMID 24155668, 14612154)
Slc1a1+Gls2 -> Grm4 (non-protein signaling; PMID 24155668, 14612154)
Slc1a2+Gls2 -> Grm4 (non-protein signaling; PMID 24155668, 14612154)
Slc1a3+Gls2 -> Grm4 (non-protein signaling; PMID 24155668, 14612154)
Slc1a6+Gls2 -> Grm4 (non-protein signaling; PMID 24155668, 14612154)
Slc1a7+Gls2 -> Grm4 (non-protein signaling; PMID 24155668, 14612154)
Slc17a6+Gls -> Grm5 (non-protein signaling; PMID 24155668, 14612154)
Slc17a7+Gls -> Grm5 (non-protein signaling; PMID 24155668, 14612154)
Slc17a8+Gls -> Grm5 (non-protein signaling; PMID 24155668, 14612154)
Slc1a1+Gls -> Grm5 (non-protein signaling; PMID 24155668, 14612154)
Slc1a2+Gls -> Grm5 (non-protein signaling; PMID 24155668, 14612154)
Slc1a3+Gls -> Grm5 (non-protein signaling; PMID 24155668, 14612154)
Slc1a6+Gls -> Grm5 (non-protein signaling; PMID 24155668, 14612154)
Slc1a7+Gls -> Grm5 (non-protein signaling; PMID 24155668, 14612154)
Slc17a6+Gls2 -> Grm5 (non-protein signaling; PMID 24155668, 14612154)
Slc17a7+Gls2 -> Grm5 (non-protein signaling; PMID 24155668, 14612154)
Slc17a8+Gls2 -> Grm5 (non-protein signaling; PMID 24155668, 14612154)
Slc1a1+Gls2 -> Grm5 (non-protein signaling; PMID 24155668, 14612154)
Slc1a2+Gls2 -> Grm5 (non-protein signaling; PMID 24155668, 14612154)
Slc1a3+Gls2 -> Grm5 (non-protein signaling; PMID 24155668, 14612154)
Slc1a6+Gls2 -> Grm5 (non-protein signaling; PMID 24155668, 14612154)
Slc1a7+Gls2 -> Grm5 (non-protein signaling; PMID 24155668, 14612154)
Slc17a6+Gls -> Grm6 (non-protein signaling; PMID 24155668, 14612154)
Slc17a7+Gls -> Grm6 (non-protein signaling; PMID 24155668, 14612154)
Slc17a8+Gls -> Grm6 (non-protein signaling; PMID 24155668, 14612154)
Slc1a1+Gls -> Grm6 (non-protein signaling; PMID 24155668, 14612154)
Slc1a2+Gls -> Grm6 (non-protein signaling; PMID 24155668, 14612154)
Slc1a3+Gls -> Grm6 (non-protein signaling; PMID 24155668, 14612154)
Slc1a6+Gls -> Grm6 (non-protein signaling; PMID 24155668, 14612154)
Slc1a7+Gls -> Grm6 (non-protein signaling; PMID 24155668, 14612154)
Slc17a6+Gls2 -> Grm6 (non-protein signaling; PMID 24155668, 14612154)
Slc17a7+Gls2 -> Grm6 (non-protein signaling; PMID 24155668, 14612154)
Slc17a8+Gls2 -> Grm6 (non-protein signaling; PMID 24155668, 14612154)
Slc1a1+Gls2 -> Grm6 (non-protein signaling; PMID 24155668, 14612154)
Slc1a2+Gls2 -> Grm6 (non-protein signaling; PMID 24155668, 14612154)
Slc1a3+Gls2 -> Grm6 (non-protein signaling; PMID 24155668, 14612154)
Slc1a6+Gls2 -> Grm6 (non-protein signaling; PMID 24155668, 14612154)
Slc1a7+Gls2 -> Grm6 (non-protein signaling; PMID 24155668, 14612154)
Slc17a6+Gls -> Grm7 (non-protein signaling; PMID 24155668, 14612154)
Slc17a7+Gls -> Grm7 (non-protein signaling; PMID 24155668, 14612154)
Slc17a8+Gls -> Grm7 (non-protein signaling; PMID 24155668, 14612154)
Slc1a1+Gls -> Grm7 (non-protein signaling; PMID 24155668, 14612154)
Slc1a2+Gls -> Grm7 (non-protein signaling; PMID 24155668, 14612154)
Slc1a3+Gls -> Grm7 (non-protein signaling; PMID 24155668, 14612154)
Slc1a6+Gls -> Grm7 (non-protein signaling; PMID 24155668, 14612154)
Slc1a7+Gls -> Grm7 (non-protein signaling; PMID 24155668, 14612154)
Slc17a6+Gls2 -> Grm7 (non-protein signaling; PMID 24155668, 14612154)
Slc17a7+Gls2 -> Grm7 (non-protein signaling; PMID 24155668, 14612154)
Slc17a8+Gls2 -> Grm7 (non-protein signaling; PMID 24155668, 14612154)

Ligand-side genes: Cbln1 (Cerebellin-1); Gls (Glutaminase kidney isoform, mitochondrial); Gls2 (Glutaminase liver isoform, mitochondrial); Nrxn1 (Neurexin-1); Slc17a6 (Vesicular glutamate transporter 2); Slc17a7 (Vesicular glutamate transporter 1); Slc17a8 (Vesicular glutamate transporter 3); Slc1a1 (Excitatory amino acid transporter 3); Slc1a2 (Excitatory amino acid transporter 2); Slc1a3 (Excitatory amino acid transporter 1); Slc1a6 (Excitatory amino acid transporter 4); Slc1a7 (Excitatory amino acid transporter 5)
Receptor genes: Gria1 (Glutamate receptor 1); Gria2 (Glutamate receptor 2); Gria3 (Glutamate receptor 3); Gria4 (Glutamate receptor 4); Grid2 (Glutamate receptor ionotropic, delta-2); Grik1 (Glutamate receptor ionotropic, kainate 1); Grik2 (Glutamate receptor ionotropic, kainate 2); Grik3 (Glutamate receptor ionotropic, kainate 3); Grik4 (Glutamate receptor ionotropic, kainate 4); Grik5 (Glutamate receptor ionotropic, kainate 5); Grin1 (Glutamate receptor ionotropic, NMDA 1); Grin2a (Glutamate receptor ionotropic, NMDA 2A); Grin2b (Glutamate receptor ionotropic, NMDA 2B); Grin2c (Glutamate receptor ionotropic, NMDA 2C); Grin2d (Glutamate receptor ionotropic, NMDA 2D); Grm1 (Metabotropic glutamate receptor 1); Grm2 (Metabotropic glutamate receptor 2); Grm3 (Metabotropic glutamate receptor 3); Grm4 (Metabotropic glutamate receptor 4); Grm5 (Metabotropic glutamate receptor 5); Grm6 (Metabotropic glutamate receptor 6); Grm7 (Metabotropic glutamate receptor 7); Grm8 (Metabotropic glutamate receptor 8)